Candidate Homo sapiens genes, from OCR of the figure and alias matching: CD274, EGF, EGFR, AKT2, AKT3, AKT1, MAPK3, MAPK1

Caption: Schematic summary of the modulation of EGFR signalling pathway by the FFAE of krill oil in CRC cells
Paper: Krill oil extract inhibits the migration of human colorectal cancer cells and down-regulates EGFR signalling and PD-L1 expression. Abilasha G. Jayathilake, et al. BMC Complement Med Ther. 2020;20:372. PMC7720407, Fig. 9
Pathway figure: Schematic summary of the modulation of EGFR signalling pathway by the FFAE of krill oil in CRC cells
